NCR3
Organism: Homo sapiens
Protein name: Natural cytotoxicity triggering receptor 3

Ligands in cell-cell communication lists:
NCR3LG1 (Natural cytotoxicity triggering receptor 3 ligand 1): listed by CellPhoneDB (via LIANA), CellPhoneDB v5, CellTalkDB, Cellinker (via LIANA), ConnectomeDB2025, ICELLNET (via LIANA), ICELLNET v2, LIANA consensus, NicheNet v2, OmniPath ligrecextra, connectomeDB2020, iTALK; ligand-receptor; Checkpoint: B7; plasma membrane ligand; stimulation; checkpoint; PMID 23954143, 30512185, 19528259, 22807449, 32708305, 32822567, 21422170, 21444796, 24275655, 27754869
BAG6 (Large proline-rich protein BAG6): listed by CellChatDB (via LIANA), CellChatDB v2, CellPhoneDB (via LIANA), CellPhoneDB v5, ConnectomeDB2025, ICELLNET v2, LIANA consensus, OmniPath ligrecextra, connectomeDB2020; BAG signalling; secreted signaling; ligand-receptor; secreted ligand; stimulation; PMID 30021652, 18055229, 18852879, 24133212, 22807449
EGFL8 (Epidermal growth factor-like protein 8): listed by LRdb, NicheNet v2, OmniPath ligrecextra, Ramilowski 2015, iTALK; putative; growth factor
CD274 (Programmed cell death 1 ligand 1): listed by Cellinker (via LIANA), NicheNet v2